Candidate Homo sapiens genes, from OCR of the figure and alias matching: JAK1, PTEN, PDK1, BID, BAX, GSK3B

Caption: (A) IL-7 signaling is through the Jak-Stat pathway. IL-7 binds to its receptor composed of two chains: IL-7Rα and the γc chain. This induces the transphophorylation of Jak1 and Jak3 followed by the phosphorylation of the tyrosine Y449 on the IL-7Rα chain. Y449 becomes the docking site for Stat5. Stat5 becomes phosphorylated, dimerizes, and is translocated to the nucleus where it regulates gene expression implicated in differentiation. Socs-1 negatively regulates the responsiveness of T-cells to IL-7 by neutralizing the activity of Jaks.(B) Activation by IL-7 induces the phosphorylation on tyrosine residues of IL7Rα. PI3K is recruited to the membrane and binds to these tyrosine residues. PI3K becomes phosphorylated resulting in the phosphorylation of the phosphatidylinositol PIP2 into PIP3. PIP3 recruits signaling proteins with plekstrin domain (PH) to the membrane, such as PDK-1 and Akt. PIP3 in turned again into PIP2 by the phosphatase PTEN (phosphatase and tensin homolog on chromosome ten). Akt becomes active by phosphorylation and activates many downstream genes important for cell cycle and inhibition of apoptosis. After activation by Stat5 and Akt pathways through IL-7, and together with signaling through TCR, the synthesis of various proteins including Bcl-2 and Mcl-1 is initiated. These two proteins prevent mitochondrial death by blocking Bim and Bid from activating Bax and Bad.
Paper: An Overview of IL-7 Biology and Its Use in Immunotherapy. Nahed ElKassar, et al. J Immunotoxicol. ;7(1):1-7. PMC2826542, F1
Pathway figure: An Overview of IL-7 Biology and Its Use in Immunotherapy
